MNXR163777: lanosterol,reduced ferredoxin:oxygen oxidoreductase (14-methyl cleaving)

Reaction: 6 a reduced ferredoxin [iron-sulfur] cluster (MNXM169) + 5 H(+) (MNXM1) + 3 O2 (MNXM735438) + lanosterol (MNXM736942) = 6 an oxidized ferredoxin [iron-sulfur] cluster (MNXM178) + formate (MNXM39) + 4,4-dimethyl-5alpha-cholesta-8,14,24-trien-3beta-ol (MNXM726167) + 4 H2O (WATER)
Mass and charge balanced.
EC numbers: 1.14.15.36 (sterol 14alpha-demethylase (ferredoxin))

The same reaction in each source database:
- KEGG R12323 (lanosterol,reduced ferredoxin:oxygen oxidoreductase (14-methyl cleaving)): Lanosterol + 6 Reduced ferredoxin + 6 H+ + 3 Oxygen <=> 4,4-Dimethyl-5alpha-cholesta-8,14,24-trien-3beta-ol + Formate + 6 Oxidized ferredoxin + 4 H2O
- MetaCyc RXN-20130: lanosterol + 3 dioxygen + 6 a reduced ferredoxin [iron-sulfur] cluster + 5 H+ => 4,4-dimethyl-5-alpha-cholesta-8,14,24-trien-3-beta-ol + formate + 6 an oxidized ferredoxin [iron-sulfur] cluster + 4 H2O
